Organism: Homo sapiens
Source: Vesiclepedia, tissue

Members (5714):
1. A2M, A2ML1, AACS, AAMDC, AARS1, AARS2, AASDH, AATF, ABCA1, ABCA13, ABCA2, ABCB1, ABCB11, ABCB6, ABCB8, ABCC1, ABCC11, ABCC12, ABCC2, ABCC3, ABCC4, ABCC5, ABCD1, ABCD3, ABCE1, ABCF1, ABCF2, ABCG1, ABCG2, ABCG4, ABHD10, ABHD11, ABHD12, ABHD14B, ABHD17B, ABHD17C, ABI1, ABI2, ABI3, ABI3BP, ABLIM3, ABR, ABRACL, ABRAXAS2, ACAA1, ACAA2, ACACA, ACACB, ACADM, ACADS
2. ACADSB, ACADVL, ACAN, ACAP1, ACAT1, ACAT2, ACBD3, ACBD5, ACBD6, ACBD7, ACE, ACE2, ACKR3, ACLY, ACO1, ACO2, ACOT1, ACOT13, ACOT7, ACOT9, ACOX1, ACOX3, ACP3, ACP5, ACSL1, ACSL3, ACSL4, ACSS2, ACTA1, ACTA2, ACTB, ACTBL2, ACTC1, ACTG1, ACTL8, ACTN1, ACTN2, ACTN4, ACTR10, ACTR1A, ACTR1B, ACTR2, ACTR3, ACVR1, ACY1, ACYP1, ACYP2, ADA, ADAM10, ADAM12
3. ADAM15, ADAM18, ADAM21, ADAM9, ADAMTS1, ADAMTS12, ADAMTS13, ADAMTS15, ADAMTS16, ADAMTS2, ADAMTS3, ADAMTS4, ADAMTS7, ADAMTSL3, ADAMTSL4, ADAMTSL5, ADAR, ADAT1, ADCY3, ADCY4, ADCY6, ADCY7, ADD1, ADD3, ADGRE2, ADGRE5, ADGRF1, ADGRG1, ADGRG2, ADGRG6, ADGRL2, ADH5, ADH6, ADI1, ADIPOR1, ADISSP, ADK, ADPGK, ADPRS, ADRA1D, ADRA2A, ADRB2, ADRM1, ADSL, ADSS2, AEBP1, AFDN, AFG2B, AFG3L2, AGA
4. AGFG1, AGK, AGL, AGO2, AGPAT5, AGPS, AGR2, AGR3, AGRN, AGTRAP, AHCY, AHCYL1, AHCYL2, AHNAK, AHNAK2, AHR, AHSA1, AIDA, AIF1, AIF1L, AIFM1, AIFM2, AIMP1, AIMP2, AIP, AIRIM, AJUBA, AK1, AK2, AK3, AK4, AKAP1, AKAP11, AKAP12, AKAP13, AKAP14, AKAP9, AKIRIN2, AKR1A1, AKR1B1, AKR1B10, AKR1C1, AKR1C2, AKR1C3, AKR1D1, AKR7A2, AKR7A3, AKT1, AKT2, ALAD
5. ALB, ALDH16A1, ALDH18A1, ALDH1A1, ALDH1A2, ALDH1A3, ALDH1B1, ALDH1L1, ALDH1L2, ALDH2, ALDH3A2, ALDH3B1, ALDH4A1, ALDH5A1, ALDH7A1, ALDH8A1, ALDH9A1, ALDOA, ALDOC, ALG1, ALG14, ALG2, ALG5, ALK, ALKAL2, ALKBH5, ALOX12, ALOX12B, ALPG, ALPK3, ALPP, ALYREF, AMACR, AMDHD2, AMIGO2, AMPD2, ANAPC1, ANAPC10, ANAPC16, ANAPC2, ANAPC4, ANAPC5, ANAPC7, ANG, ANGEL2, ANGPT1, ANGPTL1, ANGPTL2, ANGPTL4, ANK1
6. ANK3, ANKH, ANKRD12, ANKRD13A, ANKRD18A, ANKRD22, ANKRD27, ANKRD28, ANKRD36, ANKRD44, ANKRD61, ANKUB1, ANKZF1, ANLN, ANO1, ANO10, ANO6, ANP32A, ANP32B, ANP32E, ANPEP, ANTXR1, ANTXR2, ANXA1, ANXA10, ANXA11, ANXA13, ANXA2, ANXA3, ANXA4, ANXA5, ANXA6, ANXA7, ANXA8, ANXA8L1, AOX1, AP1B1, AP1G1, AP1M1, AP1M2, AP1S2, AP1S3, AP2A1, AP2A2, AP2B1, AP2M1, AP2S1, AP3B1, AP3D1, AP3M1
7. AP3S1, AP3S2, AP5B1, APBB1IP, APC, APEH, APEX1, APH1A, API5, APIP, APLP2, APMAP, APOA1, APOB, APOBEC3C, APOC1, APOC2, APOC3, APOD, APOE, APOL2, APOM, APOO, APOOL, APP, APPL1, APRT, AQR, ARAP1, ARCN1, AREG, ARF1, ARF4, ARF5, ARF6, ARFGAP1, ARFGEF1, ARFGEF2, ARFIP1, ARFIP2, ARG1, ARHGAP1, ARHGAP15, ARHGAP17, ARHGAP18, ARHGAP26, ARHGAP29, ARHGAP32, ARHGAP45, ARHGAP5
8. ARHGDIA, ARHGDIB, ARHGEF1, ARHGEF10, ARHGEF10L, ARHGEF12, ARHGEF16, ARHGEF17, ARHGEF18, ARHGEF2, ARHGEF39, ARHGEF40, ARHGEF6, ARHGEF7, ARID1A, ARID5A, ARL15, ARL2, ARL2BP, ARL3, ARL4A, ARL4C, ARL6, ARL6IP1, ARL6IP5, ARL8A, ARL8B, ARMC10, ARMC6, ARMC8, ARMT1, ARPC1A, ARPC1B, ARPC2, ARPC3, ARPC4, ARPC5, ARPC5L, ARRB1, ARRDC1, ARRDC3, ARSA, ARSH, ARSI, ARVCF, ASAH1, ASB9, ASCC3, ASF1A, ASF1B
9. ASH2L, ASIC4, ASL, ASNS, ASPH, ASPM, ASPSCR1, ASRGL1, ASS1, ASXL3, ATAD3A, ATAD3B, ATG3, ATG4B, ATG7, ATG9A, ATIC, ATL1, ATL2, ATL3, ATM, ATOH7, ATP10A, ATP11A, ATP11B, ATP11C, ATP12A, ATP13A1, ATP13A3, ATP1A1, ATP1A2, ATP1A3, ATP1A4, ATP1B1, ATP1B3, ATP2A2, ATP2A3, ATP2B1, ATP2B2, ATP2B3, ATP2B4, ATP2C1, ATP4A, ATP4B, ATP5F1A, ATP5F1B, ATP5F1C, ATP5F1D, ATP5MC1, ATP5ME
10. ATP5MF, ATP5MG, ATP5MK, ATP5PB, ATP5PD, ATP5PF, ATP5PO, ATP6AP1, ATP6AP2, ATP6V0A1, ATP6V0A2, ATP6V0C, ATP6V0D1, ATP6V0D2, ATP6V1A, ATP6V1B1, ATP6V1B2, ATP6V1C1, ATP6V1D, ATP6V1E1, ATP6V1F, ATP6V1G1, ATP6V1H, ATP7A, ATP8B2, ATP8B4, ATP9B, ATR, ATRN, ATRX, ATXN10, ATXN2L, ATXN7L3B, AUH, AUP1, AURKB, AVL9, AXL, AZGP1, AZU1, B3GALNT1, B3GALT5, B3GALT6, B3GAT3, B3GNT2, B3GNT3, B4GALT1, B4GALT3, B4GALT4, B4GALT5
11. B4GAT1, BABAM1, BABAM2, BACE2, BAG2, BAG3, BAG5, BAG6, BAIAP2, BAIAP2L1, BANF1, BAX, BAZ1A, BAZ1B, BCAM, BCAP29, BCAP31, BCAS2, BCAT1, BCCIP, BCHE, BCL2, BCL2L1, BCL2L12, BCL2L13, BCLAF1, BCR, BCS1L, BDH1, BDH2, BEST4, BET1, BET1L, BGN, BHLHA15, BHMT, BHMT2, BID, BIN1, BIRC5, BIRC6, BLM, BLOC1S1, BLOC1S2, BLOC1S4, BLOC1S6, BLTP1, BLVRA, BLVRB, BMP1
12. BMP2, BMP2K, BMP4, BMP6, BMP7, BMX, BNIP2, BNIP3, BNIPL, BOD1L1, BOLA2, BOP1, BPGM, BPI, BPIFA1, BPIFB1, BPNT1, BPNT2, BRAT1, BRCC3, BRD10, BRD4, BRI3BP, BRIX1, BRK1, BROX, BRWD3, BSG, BST1, BST2, BTAF1, BTF3L4, BTK, BTN2A1, BTN3A2, BUB3, BUD23, BUD31, BYSL, BZW2, C10orf67, C11orf52, C11orf54, C11orf68, C12orf57, C17orf75, C19orf12, C1QBP, C1QL1, C1QTNF1
13. C1QTNF3, C1QTNF5, C1QTNF6, C1R, C1S, C1orf21, C1orf50, C21orf58, C2CD5, C2orf49, C2orf72, C2orf88, C3, C3orf49, C4BPA, C4orf17, C5, C6, C8B, C8orf33, C8orf82, CA12, CA13, CA14, CA2, CA9, CAB39, CAB39L, CABYR, CACNA1E, CACNA2D1, CACNA2D2, CACNA2D4, CACYBP, CAD, CADM1, CADM4, CALB2, CALCA, CALCB, CALD1, CALHM4, CALHM5, CALM1, CALML3, CALML5, CALR, CALU, CAMK2B, CAMK2D
14. CAMK2G, CAND1, CAND2, CANT1, CANX, CAP1, CAP2, CAPG, CAPN1, CAPN2, CAPN5, CAPN6, CAPN7, CAPN9, CAPNS1, CAPRIN1, CAPS, CAPZA1, CAPZA2, CAPZB, CARD16, CARHSP1, CARM1, CARMIL1, CARMIL2, CARS1, CARS2, CASK, CASP1, CASP14, CASP2, CASP3, CASP4, CASP6, CASP8, CASR, CAST, CAT, CATSPERD, CAV1, CAVIN1, CAVIN2, CAVIN3, CBFB, CBR1, CBR3, CBR4, CBS, CBX1, CBX3
15. CBX5, CBY1, CC2D1A, CCAR1, CCAR2, CCDC124, CCDC127, CCDC134, CCDC169, CCDC25, CCDC30, CCDC47, CCDC50, CCDC51, CCDC54, CCDC57, CCDC6, CCDC7, CCDC73, CCDC80, CCDC88A, CCL20, CCM2, CCN1, CCN2, CCN3, CCN4, CCN5, CCNB1, CCND2, CCNY, CCNYL1, CCR1, CCRL2, CCS, CCT2, CCT3, CCT4, CCT5, CCT6A, CCT6B, CCT7, CCT8, CD109, CD14, CD151, CD1B, CD1C, CD274, CD276
16. CD28, CD2AP, CD320, CD33, CD36, CD37, CD38, CD3D, CD3E, CD4, CD40, CD40LG, CD44, CD46, CD47, CD5, CD53, CD58, CD59, CD6, CD63, CD7, CD70, CD81, CD82, CD83, CD8A, CD9, CD99, CD99L2, CDA, CDC123, CDC16, CDC23, CDC27, CDC37, CDC42, CDC42BPA, CDC42BPB, CDC42SE1, CDC42SE2, CDC45, CDC5L, CDCP1, CDH1, CDH13, CDH17, CDH2, CDH3, CDH6
17. CDIPT, CDK10, CDK11A, CDK2, CDK4, CDK5, CDK5RAP3, CDK6, CDK9, CDKN2A, CDKN2C, CDS2, CDSN, CDV3, CEACAM1, CEACAM5, CEACAM6, CEACAM7, CEACAM8, CEBPZ, CELA1, CELF1, CELF2, CELSR1, CELSR2, CEMIP, CEMIP2, CENPE, CENPF, CENPK, CEP135, CEP170, CEP41, CEP89, CERS2, CES1, CES2, CES5A, CETN2, CFAP20, CFAP298, CFAP45, CFAP54, CFD, CFH, CFI, CFL1, CFL2, CGB1, CGNL1
18. CHAC2, CHAF1B, CHAMP1, CHCHD2, CHCHD3, CHCHD6, CHD3, CHD4, CHD5, CHD6, CHERP, CHGA, CHGB, CHKA, CHLSN, CHMP1A, CHMP1B, CHMP2A, CHMP2B, CHMP4A, CHMP4B, CHMP4C, CHMP5, CHN2, CHORDC1, CHP1, CHRDL1, CHRFAM7A, CHST14, CHST4, CHSY3, CHURC1, CIAO2B, CIAPIN1, CIB1, CIC, CILP2, CINP, CIP2A, CIRBP, CISD1, CISD2, CIT, CKAP5, CKB, CKM, CKMT1A, CKS1B, CLASP1, CLCN5
19. CLCN7, CLDN1, CLDN10, CLDN11, CLDN12, CLDN2, CLDN3, CLDN4, CLDN6, CLDN7, CLDN8, CLDND1, CLEC11A, CLEC12A, CLIC1, CLIC2, CLIC3, CLIC4, CLIC5, CLIC6, CLINT1, CLIP1, CLMP, CLN3, CLN6, CLNS1A, CLPP, CLPTM1, CLPTM1L, CLRN3, CLSTN1, CLSTN2, CLSTN3, CLTA, CLTB, CLTC, CLTCL1, CLU, CLUH, CMAS, CMBL, CMC1, CMIP, CMPK1, CMTM4, CMTM7, CMTR1, CNBD2, CNBP, CNDP2
20. CNEP1R1, CNIH4, CNN1, CNN2, CNN3, CNNM3, CNNM4, CNOT1, CNOT10, CNOT11, CNOT2, CNOT3, CNOT9, CNP, CNPY2, CNPY3, CNRIP1, CNTN1, CNTROB, COA3, COASY, COBLL1, COCH, COG1, COG2, COG3, COG4, COG5, COG6, COG7, COIL, COL10A1, COL11A1, COL12A1, COL14A1, COL15A1, COL16A1, COL18A1, COL19A1, COL1A1, COL1A2, COL22A1, COL24A1, COL26A1, COL2A1, COL3A1, COL4A1, COL4A2, COL4A5, COL4A6
21. COL5A3, COL6A1, COL6A2, COL6A3, COL7A1, COL8A1, COL9A1, COL9A3, COLEC10, COLGALT1, COMMD1, COMMD10, COMMD2, COMMD3, COMMD4, COMMD5, COMMD9, COMT, COMTD1, COPA, COPB1, COPB2, COPE, COPG1, COPG2, COPS2, COPS3, COPS4, COPS6, COPS7A, COPS7B, COPS8, COPZ1, COQ4, COQ6, COQ9, CORO1A, CORO1B, CORO1C, CORO6, CORO7, COTL1, COX17, COX20, COX4I1, COX5A, COX5B, COX6B1, COX6C, COX7A2
22. COX7A2L, COX7C, CP, CPA4, CPD, CPE, CPED1, CPLX2, CPM, CPNE1, CPNE2, CPNE3, CPNE7, CPNE8, CPOX, CPPED1, CPQ, CPS1, CPSF1, CPSF2, CPSF3, CPSF6, CPSF7, CPT1A, CPT2, CPTP, CPVL, CPZ, CRABP1, CRABP2, CRACDL, CRAMP1, CRAT, CRB1, CRB3, CRCP, CREG1, CRIM1, CRIP1, CRIP2, CRISPLD1, CRK, CRKL, CRMP1, CRNKL1, CROCC, CRYAB, CRYBB1, CRYBG1, CRYBG3
23. CRYL1, CRYM, CRYZ, CS, CSAD, CSDE1, CSE1L, CSF1, CSF2RA, CSK, CSNK1A1, CSNK1G1, CSNK1G2, CSNK1G3, CSNK2A1, CSNK2A2, CSNK2B, CSPG4, CSRP1, CSRP2, CST1, CST3, CST4, CST6, CSTA, CSTB, CSTF1, CSTF2, CT45A2, CT55, CTAG1B, CTBP1, CTBP2, CTCFL, CTDSP1, CTDSPL, CTH, CTHRC1, CTNNA1, CTNNA2, CTNNA3, CTNNB1, CTNNBIP1, CTNNBL1, CTNND1, CTPS1, CTPS2, CTR9, CTSA, CTSB
24. CTSC, CTSD, CTSF, CTSG, CTSH, CTSK, CTSL, CTSS, CTSV, CTSZ, CTTN, CUL1, CUL2, CUL3, CUL4A, CUL4B, CUL5, CUL9, CUTA, CWC22, CWC27, CXADR, CXCL1, CXCL12, CXCL16, CXCL5, CXCL6, CXCL8, CXCR4, CYB561D2, CYB5A, CYB5B, CYB5R1, CYB5R2, CYB5R3, CYBA, CYBB, CYBRD1, CYC1, CYCS, CYFIP1, CYFIP2, CYGB, CYP4F11, CYRIA, CYRIB, CYSRT1, CYSTM1, CZIB, DAAM1
25. DAAM2, DAB1, DAB2, DAD1, DAGLB, DAP3, DARS1, DARS2, DAZAP1, DBI, DBN1, DBNL, DCAF1, DCAF16, DCAF6, DCAF7, DCBLD2, DCD, DCDC1, DCK, DCLK1, DCN, DCPS, DCT, DCTD, DCTN1, DCTN2, DCTN3, DCTN4, DCTN5, DCTN6, DCTPP1, DCUN1D1, DCUN1D3, DCUN1D5, DCXR, DDAH1, DDAH2, DDB1, DDI2, DDOST, DDR1, DDR2, DDRGK1, DDT, DDX1, DDX17, DDX18, DDX19A, DDX20
26. DDX21, DDX23, DDX24, DDX25, DDX27, DDX28, DDX39A, DDX39B, DDX3X, DDX3Y, DDX42, DDX46, DDX47, DDX5, DDX50, DDX54, DDX56, DDX6, DDX60, DECR1, DEF6, DEFA5, DEK, DENND10, DENND2D, DENND4A, DENR, DEPDC7, DEPTOR, DERA, DERL1, DES, DFFA, DGAT1, DGKA, DHCR24, DHFR, DHPS, DHRS11, DHRS2, DHRS3, DHRS4, DHRS7, DHRS7B, DHX15, DHX16, DHX29, DHX30, DHX36, DHX38
27. DHX57, DHX8, DHX9, DIABLO, DIAPH1, DIAPH2, DIAPH3, DICER1, DIMT1, DIP2A, DIP2B, DIP2C, DIRAS1, DIRAS2, DIRAS3, DIS3, DKC1, DKK1, DKK3, DLAT, DLD, DLG1, DLG3, DLGAP4, DLL3, DLST, DMBT1, DMD, DNAAF5, DNAH10, DNAH2, DNAH6, DNAI2, DNAJA1, DNAJA2, DNAJA3, DNAJA4, DNAJB1, DNAJB11, DNAJB4, DNAJB6, DNAJB9, DNAJC1, DNAJC10, DNAJC11, DNAJC13, DNAJC16, DNAJC19, DNAJC2, DNAJC3
28. DNAJC5, DNAJC7, DNAJC8, DNAJC9, DNASE1L1, DNER, DNLZ, DNM1, DNM1L, DNM2, DNM3, DNMT1, DNPEP, DNPH1, DOCK1, DOCK10, DOCK11, DOCK2, DOCK5, DOCK7, DOCK8, DOCK9, DOHH, DOLPP1, DOP1B, DPCD, DPEP1, DPF2, DPH5, DPM1, DPM3, DPP4, DPP7, DPP9, DPY30, DPYSL2, DPYSL3, DPYSL4, DRAP1, DRG1, DRG2, DSC1, DSC2, DSC3, DSCR4, DSG1, DSG2, DSP, DST, DSTN
29. DTD1, DTNB, DTX3L, DTX4, DTYMK, DUOX1, DUS3L, DUSP2, DUSP23, DUSP3, DUT, DYNC1H1, DYNC1I1, DYNC1I2, DYNC1LI1, DYNC1LI2, DYNC2H1, DYNLL2, DYNLRB1, DYNLT1, DYNLT3, DYSF, E2F2, E2F7, E2F8, EBI3, EBNA1BP2, EBP, ECE1, ECH1, ECHDC1, ECHDC3, ECHS1, ECI1, ECM1, ECM2, ECPAS, EDC3, EDC4, EDF1, EDIL3, EDN2, EDNRB, EEA1, EEF1A1, EEF1A2, EEF1B2, EEF1D, EEF1E1, EEF1G
30. EEF2, EEPD1, EFCAB5, EFEMP1, EFEMP2, EFHD1, EFHD2, EFL1, EFNB1, EFNB2, EFNB3, EFR3A, EFR3B, EFTUD2, EGFL7, EGFL8, EGFR, EHBP1L1, EHD1, EHD2, EHD3, EHD4, EI24, EIF1, EIF1AD, EIF1B, EIF2AK2, EIF2AK3, EIF2B1, EIF2B2, EIF2B3, EIF2B4, EIF2B5, EIF2S1, EIF2S2, EIF2S3, EIF3A, EIF3B, EIF3C, EIF3D, EIF3E, EIF3F, EIF3G, EIF3H, EIF3I, EIF3J, EIF3K, EIF3L, EIF3M, EIF4A1
31. EIF4A2, EIF4A3, EIF4B, EIF4E, EIF4E2, EIF4G1, EIF4G2, EIF4G3, EIF4H, EIF5A, EIF5B, EIF6, EIPR1, ELAC2, ELANE, ELAPOR1, ELAVL1, ELMO1, ELMO2, ELMO3, ELMOD2, ELOB, ELOC, ELOVL1, ELOVL5, ELP2, ELP3, EMB, EMC1, EMC10, EMC2, EMC3, EMC4, EMC6, EMC7, EMC8, EMD, EMG1, EMILIN1, EMILIN2, EML2, EML3, EML4, EMP3, EN2, ENAH, ENDOD1, ENG, ENO1, ENO2
32. ENO3, ENOPH1, ENPEP, ENPP1, ENPP3, ENPP4, ENTPD1, ENTPD2, ENTPD8, ENTR1, ENTREP3, ENY2, EPB41, EPB41L1, EPB41L3, EPB41L4B, EPB41L5, EPDR1, EPG5, EPHA2, EPHA3, EPHA4, EPHA6, EPHA8, EPHB1, EPHB2, EPHB3, EPHB4, EPHB6, EPHX1, EPN1, EPN3, EPPK1, EPRS1, EPS15, EPS15L1, EPS8, EPS8L1, EPS8L2, EPS8L3, EPX, ERAP1, ERAP2, ERBB2, ERBB3, ERBB4, ERBIN, ERC1, ERCC6L, EREG
33. ERG28, ERGIC1, ERGIC2, ERGIC3, ERH, ERI1, ERICH5, ERLIN1, ERLIN2, ERMP1, ERO1A, ERP29, ERP44, ERVK-19, ERVV-2, ESD, ESRP1, ESYT1, ESYT2, ETF1, ETFA, ETFB, ETFDH, ETHE1, ETNK1, EVA1A, EVA1B, EVI2B, EVL, EVPL, EWSR1, EXOC1, EXOC2, EXOC3, EXOC4, EXOC5, EXOC6, EXOC6B, EXOC7, EXOC8, EXOSC1, EXOSC2, EXOSC3, EXOSC4, EXOSC5, EXOSC6, EXOSC7, EXOSC8, EXT1, EZR
34. F10, F11R, F13A1, F2R, F2RL1, F3, F5, F8A3, FAAH2, FABP3, FABP5, FABP6, FADD, FAF1, FAF2, FAH, FAHD1, FAHD2A, FAM107B, FAM136A, FAM162A, FAM168A, FAM168B, FAM171A1, FAM177A1, FAM180A, FAM186A, FAM20C, FAM210A, FAM234A, FAM241B, FAM3B, FAM3C, FAM83B, FAM83C, FAM91A1, FAM98A, FAM98B, FANCI, FAP, FAR1, FAR2, FARP1, FARP2, FARSA, FARSB, FAS, FASLG, FASN, FAT2
35. FAT3, FAT4, FBL, FBLN1, FBLN2, FBLN5, FBLN7, FBN1, FBN2, FBN3, FBP1, FBP2, FBXL12, FBXO2, FBXO6, FBXO7, FCAR, FCER1G, FCGBP, FCGR2A, FCHO1, FCHO2, FCRLA, FDFT1, FDPS, FDXR, FECH, FEN1, FERMT1, FERMT2, FERMT3, FGA, FGB, FGF19, FGF2, FGFBP1, FGFBP2, FGFRL1, FGG, FGL1, FH, FHDC1, FHL1, FHL2, FIBIN, FIBP, FICD, FIS1, FJX1, FKBP11
36. FKBP15, FKBP1A, FKBP2, FKBP4, FKBP5, FKBP9, FLAD1, FLII, FLNA, FLNB, FLNC, FLOT1, FLOT2, FLRT3, FLT1, FLT4, FLVCR1, FMN1, FMNL1, FMNL2, FMNL3, FMOD, FMR1, FN1, FN3K, FN3KRP, FNTA, FOLR1, FOXN4, FOXO1, FRAS1, FREM2, FRG1, FRK, FRMD6, FRMD8, FRRS1, FRS2, FRYL, FSCN1, FST, FSTL1, FTH1, FTL, FTO, FUBP1, FUBP3, FUCA1, FUNDC1, FUOM
37. FUS, FUT3, FUT8, FXN, FXR1, FXR2, FXYD2, FXYD3, FXYD6, FXYD7, FYB1, FYN, FZD2, FZD7, G3BP1, G3BP2, G6PD, GAA, GABARAP, GABARAPL2, GABRQ, GAK, GAL, GAL3ST1, GALE, GALK1, GALM, GALNT1, GALNT14, GALNT2, GALNT3, GAMT, GAN, GANAB, GAP43, GAPDH, GAPDHS, GAPVD1, GAR1, GARS1, GART, GAS6, GAS7, GATAD2A, GATAD2B, GATD1, GBA1, GBA2, GBE1, GBP1
38. GBP2, GCA, GCC1, GCDH, GCHFR, GCLC, GCLM, GCSH, GDA, GDE1, GDF10, GDF15, GDI1, GDI2, GDPD3, GDPD5, GEMIN2, GEMIN4, GEMIN5, GEMIN7, GET3, GET4, GFAP, GFM1, GFM2, GFPT1, GFPT2, GFRA1, GFUS, GGA2, GGACT, GGCT, GGCX, GGH, GGPS1, GGT1, GGT5, GHDC, GHITM, GID8, GIGYF2, GIMAP5, GINS1, GINS2, GINS3, GINS4, GIPC1, GIPC2, GIT1, GIT2
39. GJA1, GJA10, GJA5, GJB1, GJB2, GK, GKAP1, GLA, GLB1, GLCE, GLDC, GLG1, GLIPR1, GLIPR2, GLMN, GLMP, GLO1, GLOD4, GLRX, GLRX3, GLRX5, GLS, GLT8D1, GLT8D2, GLTP, GLUD1, GLUD2, GLYR1, GM2A, GMDS, GMFB, GMFG, GMNN, GMPPA, GMPPB, GMPR, GMPS, GNA11, GNA13, GNA14, GNA15, GNAI1, GNAI2, GNAI3, GNAO1, GNAQ, GNAS, GNAT2, GNAT3, GNAZ
40. GNB1, GNB1L, GNB2, GNB4, GNE, GNG10, GNG11, GNG12, GNG2, GNG4, GNG5, GNG7, GNGT2, GNL1, GNL3, GNPNAT1, GNPTG, GNS, GOLGA2, GOLGA3, GOLGA4, GOLGA7, GOLGA7B, GOLGB1, GOLIM4, GOLM1, GOLM2, GOLPH3, GOLPH3L, GOLT1B, GORASP2, GOSR1, GOSR2, GOT1, GOT2, GP1BB, GP2, GPA33, GPC1, GPC2, GPC4, GPC6, GPD1, GPD1L, GPD2, GPI, GPM6A, GPM6B, GPN1, GPN2
41. GPN3, GPNMB, GPR107, GPR119, GPR135, GPR143, GPR180, GPR183, GPR39, GPR89B, GPRC5B, GPRIN1, GPS1, GPT2, GPX1, GPX2, GPX3, GPX4, GPX8, GRAP2, GRB2, GRB7, GREB1, GREB1L, GREM2, GRHL2, GRHPR, GRIK1, GRIK3, GRIN2A, GRIPAP1, GRK2, GRK5, GRK6, GRN, GRPEL1, GRPR, GRSF1, GRTP1, GRWD1, GSDMD, GSDME, GSE1, GSK3A, GSK3B, GSKIP, GSN, GSPT1, GSPT2, GSR
42. GSS, GSTA2, GSTK1, GSTM1, GSTM2, GSTM4, GSTO1, GSTP1, GSTT1, GSTT2B, GSTZ1, GTF2A2, GTF2B, GTF2E2, GTF2F1, GTF2I, GTF3C3, GTF3C4, GTPBP1, GTPBP4, GUCD1, GUK1, GUSB, GYG1, GYPA, GYPC, GYS1, GZMB, H1-0, H1-10, H1-2, H1-5, H1-9P, H2AC1, H2AC12, H2AC14, H2AC15, H2AC18, H2AC21, H2AC6, H2AC7, H2AJ, H2AX, H2AZ1, H2AZ2, H2BC1, H2BC11, H2BC12, H2BC13, H2BC14
43. H2BC15, H2BC17, H2BC18, H2BC21, H2BC26, H2BC3, H2BC5, H2BC7, H2BC9, H3-3A, H3C11, H4C4, HABP2, HACD3, HADH, HADHA, HADHB, HAGH, HAPLN1, HAPLN3, HARS1, HAS2, HAT1, HAUS1, HAUS2, HAUS6, HAUS7, HAUS8, HAVCR1, HBA2, HBB, HBD, HBE1, HBG1, HBG2, HBS1L, HBZ, HCFC1, HCK, HCLS1, HDAC1, HDAC2, HDAC3, HDAC6, HDDC2, HDGF, HDGFL1, HDHD2, HDHD5, HDLBP
44. HEATR1, HEATR3, HEATR5A, HEATR5B, HEATR6, HEBP1, HEBP2, HECTD1, HECTD3, HEG1, HELZ2, HEPH, HERC2, HERC4, HERC5, HEXA, HEXB, HEXIM1, HFE, HGD, HGS, HHIP, HIBADH, HIBCH, HIC2, HID1, HIF1AN, HIGD1A, HIKESHI, HINT1, HINT2, HIP1, HIP1R, HK1, HK2, HKDC1, HLA-A, HLA-B, HLA-C, HLA-DPB1, HLA-DRA, HLA-DRB1, HLA-DRB3, HLA-DRB4, HLA-E, HLA-F, HLA-G, HM13, HMBS, HMCES
45. HMCN1, HMCN2, HMGA1, HMGB1, HMGB2, HMGB3, HMGCL, HMGCS1, HMOX1, HMOX2, HNRNPA0, HNRNPA1, HNRNPA1L2, HNRNPA2B1, HNRNPA3, HNRNPAB, HNRNPC, HNRNPD, HNRNPDL, HNRNPF, HNRNPH1, HNRNPH2, HNRNPH3, HNRNPK, HNRNPL, HNRNPM, HNRNPR, HNRNPU, HNRNPUL1, HNRNPUL2, HOGA1, HOMER3, HOOK3, HP, HPCAL1, HPGD, HPR, HRAS, HS1BP3, HS3ST1, HS3ST3B1, HSD17B10, HSD17B11, HSD17B12, HSD17B4, HSD17B8, HSD3B7, HSDL2, HSF2BP, HSP90AA1
46. HSP90AA4P, HSP90AB1, HSP90AB2P, HSP90B1, HSPA12A, HSPA13, HSPA14, HSPA1A, HSPA1B, HSPA1L, HSPA2, HSPA4, HSPA4L, HSPA5, HSPA6, HSPA8, HSPA9, HSPB1, HSPB6, HSPB7, HSPBP1, HSPD1, HSPE1, HSPG2, HSPH1, HTATIP2, HTATSF1, HTRA1, HTRA2, HTRA3, HTT, HUWE1, HVCN1, HYAL1, HYAL2, HYCC1, HYOU1, HYPK, IAH1, IARS1, IARS2, ICAM1, ICAM2, ICAM3, ICAM5, IDE, IDH1, IDH2, IDH3A, IDH3B
47. IDI1, IER3IP1, IFI16, IFI30, IFI35, IFI44L, IFIT1, IFIT2, IFIT3, IFIT5, IFITM1, IFITM2, IFITM3, IFNGR1, IFRD1, IFT20, IFT22, IFT25, IFT27, IFT46, IFT57, IGBP1, IGF2, IGF2BP1, IGF2BP3, IGF2R, IGFALS, IGFBP2, IGFBP3, IGFBP4, IGFBP5, IGFBP6, IGFBP7, IGHV1-69, IGHV3-23, IGKV3-20, IGLL5, IGSF10, IGSF3, IGSF8, IKBIP, IKBKB, IKBKG, IKZF3, IL10RB, IL13RA2, IL17RA, IL18, IL1RAP, IL1RAPL1
48. IL26, IL33, IL4I1, IL6R, IL6ST, IL7R, ILF2, ILF3, ILK, ILKAP, ILVBL, IMMT, IMP3, IMP4, IMPA1, IMPA2, IMPDH1, IMPDH2, INCENP, INF2, INHBA, INHBB, INHBE, INPP1, INPP4B, INPP5A, INPP5D, INSR, INTS2, INTS4, INTS5, INTS9, IPO11, IPO13, IPO4, IPO5, IPO8, IPO9, IQGAP1, IQGAP2, IQGAP3, IRAK1, IREB2, IRF2BP2, IRF3, IRF5, IRS2, ISG20, ISOC2, IST1
49. ISYNA1, ITCH, ITFG1, ITGA1, ITGA11, ITGA2, ITGA3, ITGA4, ITGA5, ITGA6, ITGA7, ITGA8, ITGA9, ITGAL, ITGAM, ITGAV, ITGB1, ITGB1BP1, ITGB2, ITGB3, ITGB3BP, ITGB4, ITGB5, ITGB6, ITGB7, ITGB8, ITIH2, ITIH5, ITIH6, ITLN1, ITM2A, ITM2B, ITM2C, ITPA, ITPK1, ITPR1, ITPR2, ITPR3, ITPRID1, ITSN1, JAG1, JAGN1, JAK1, JAK2, JAK3, JAM3, JCHAIN, JOSD1, JPT1, JPT2
50. JUNB, JUP, KANK1, KANK2, KARS1, KATNA1, KATNAL2, KBTBD4, KCMF1, KCNAB2, KCNE1, KCNH4, KCNH8, KCNQ1, KCT2, KCTD12, KCTD14, KCTD5, KDELR1, KDM1A, KDM3A, KDM7A, KDR, KEAP1, KGD4, KHDRBS1, KHSRP, KIAA0319, KIAA0319L, KIAA2013, KIDINS220, KIF11, KIF13A, KIF13B, KIF14, KIF15, KIF18A, KIF20A, KIF20B, KIF23, KIF2A, KIF3A, KIF3B, KIF4A, KIF4B, KIF5B, KIF5C, KIFAP3, KIFBP, KIFC3
51. KIN, KIR3DL2, KIRREL1, KIT, KIZ, KLC1, KLC2, KLC4, KLF5, KLHL15, KLHL17, KLHL28, KLHL33, KLK10, KLK6, KLRG2, KNTC1, KPLCE, KPNA1, KPNA2, KPNA3, KPNA4, KPNA6, KPNB1, KPRP, KRAS, KRR1, KRT1, KRT10, KRT13, KRT18, KRT19, KRT2, KRT3, KRT32, KRT6B, KRT76, KRT78, KRT87P, KRT9, KRTAP10-9, KRTAP13-2, KRTAP26-1, KRTAP3-3, KRTCAP2, KRTCAP3, KTN1, KYAT3, KYNU, L1CAM
52. LACTB, LACTB2, LAGE3, LAIR1, LAMA1, LAMA2, LAMA4, LAMA5, LAMB1, LAMB2, LAMB3, LAMC1, LAMC2, LAMP1, LAMP2, LAMTOR1, LAMTOR2, LAMTOR3, LAMTOR4, LAMTOR5, LANCL1, LANCL2, LAP3, LAPTM4A, LAPTM4B, LARGE1, LARP1, LARP4B, LARP7, LARS1, LASP1, LAT, LAT2, LAYN, LBP, LBR, LCA5L, LCAT, LCK, LCLAT1, LCMT1, LCN1P1, LCP1, LDHA, LDHB, LDLR, LDLRAP1, LEFTY1, LEMD2, LEPROT
53. LEPROTL1, LFNG, LGALS1, LGALS12, LGALS3, LGALS3BP, LGALS4, LGALS7B, LGALS8, LGALS9, LGALSL, LGI2, LGMN, LGR4, LHFPL2, LHPP, LIG1, LIG3, LILRA6, LIMA1, LIMD2, LIME1, LIMS1, LIMS4, LIN7A, LIN7C, LINC00587, LIPA, LIPE, LIPG, LIPH, LIPM, LLGL1, LLGL2, LMAN1, LMAN2, LMAN2L, LMBRD1, LMF2, LMNA, LMNB1, LMNB2, LMO7, LMOD1, LNPEP, LONP1, LOX, LOXL1, LOXL2, LOXL3
54. LOXL4, LPAR1, LPAR2, LPCAT1, LPCAT2, LPCAT3, LPIN2, LPL, LPP, LPXN, LRATD2, LRCH1, LRCH4, LRFN1, LRP1, LRP10, LRP2, LRP4, LRP5, LRP6, LRP8, LRPAP1, LRPPRC, LRR1, LRRC1, LRRC15, LRRC17, LRRC19, LRRC32, LRRC40, LRRC47, LRRC57, LRRC59, LRRC8C, LRRC8D, LRRC8E, LRRC9, LRRD1, LRRFIP1, LRRFIP2, LRRN4, LRSAM1, LRWD1, LSAMP, LSM1, LSM12, LSM14A, LSM14B, LSM2, LSM3
55. LSM4, LSM5, LSM6, LSM7, LSP1, LSR, LSS, LTA4H, LTBP1, LTBP2, LTBP3, LTBP4, LTF, LTN1, LTV1, LUC7L2, LUC7L3, LUM, LURAP1L, LXN, LY6D, LY6E, LY75, LYN, LYNX1, LYPD1, LYPD2, LYPD3, LYPLA1, LYPLA2, LYPLAL1, LYRM4, LYZ, LZIC, LZTS1, LZTS3, M6PR, MACC1, MACF1, MACROD1, MACROH2A1, MACROH2A2, MAD2L1BP, MAEA, MAFF, MAGEA10, MAGEA11, MAGEA4, MAGEB2, MAGEB5
56. MAGEC1, MAGED2, MAGEE1, MAGI1, MAGOH, MAGOHB, MAGT1, MAIP1, MAK16, MAL2, MAMDC2, MAN1A1, MAN1A2, MAN1B1, MAN2A1, MAN2B1, MANBA, MANF, MAP1B, MAP1S, MAP2K1, MAP2K2, MAP2K3, MAP2K4, MAP3K20, MAP3K6, MAP4, MAP4K4, MAP6D1, MAP7, MAP7D1, MAP7D2, MAPK1, MAPK10, MAPK13, MAPK14, MAPK1IP1L, MAPK3, MAPKAP1, MAPKAPK5, MAPKBP1, MAPRE1, MAPRE2, MAPRE3, MARCKS, MARCKSL1, MARK2, MARK3, MARK4, MARS1
57. MARVELD2, MARVELD3, MASP1, MAT2A, MAT2B, MATN2, MATN3, MATR3, MAVS, MB, MBD2, MBD3, MBLAC2, MBNL1, MBOAT2, MBOAT7, MBTPS1, MCAM, MCCC2, MCF2L2, MCFD2, MCM2, MCM3, MCM4, MCM5, MCM6, MCM7, MCTS1, MCU, MDC1, MDH1, MDH2, MDK, MDN1, ME1, ME2, MEAK7, MED1, MED11, MED13, MED18, MED20, MED21, MED22, MED23, MED24, MED30, MED31, MED4, MED8
58. MEGF9, MELTF, MEMO1, MEPCE, MERTK, MESD, MEST, METAP2, METRNL, METTL1, METTL13, MFAP2, MFAP4, MFAP5, MFF, MFGE8, MFN1, MFSD1, MFSD10, MFSD12, MFSD14B, MFSD6, MGAM, MGAT1, MGAT5, MGLL, MGME1, MGP, MGRN1, MGST1, MGST3, MIA, MIA3, MICA, MICAL1, MICAL3, MICALL1, MICB, MICOS10, MICOS13, MICU2, MID1, MIDN, MIEN1, MIF, MINK1, MINPP1, MISP, MITD1, MIX23

Category: Melanoma cells (part 1 of 2)